# Cspg4
Organism: Mus musculus
Protein name: Chondroitin sulfate proteoglycan 4

Receptors in cell-cell communication lists:
- Itga3+Itgb1: listed by CellChatDB v2, LIANA mouse consensus; CSPG4 signalling; cell-cell contact; PMID 30213051
- Itga3 (Integrin alpha-3): listed by ConnectomeDB2025; inferred from the human pair; PMID 15181153
- Itgb1 (Integrin beta-1): listed by ConnectomeDB2025; inferred from the human pair; PMID 15181153
- Lgals3 (Galectin-3): listed by ConnectomeDB2025; inferred from the human pair; PMID 15181153